Reaction: (5S)-hydroperoxy-(18R)-hydroxy-(6E,8Z,11Z,14Z,16E)-eicosapentaenoate = (7E,9E,11Z,14Z,18R,16E)-(5S,6S)-5,6-epoxyicosa-15-hydroxy-7,9,11,14,18-pentaenoate + H2O
Mass and charge balanced.
Compounds:
- (5S)-hydroperoxy-(18R)-hydroxy-(6E,8Z,11Z,14Z,16E)-eicosapentaenoate (MNXM162725; chebi:132218), C20H29O5, charge -1, SMILES CC[C@@H](O)/C=C/C=C\C/C=C\C/C=C\C=C\[C@H](CCCC(=O)[O-])OO
- (7E,9E,11Z,14Z,18R,16E)-(5S,6S)-5,6-epoxyicosa-15-hydroxy-7,9,11,14,18-pentaenoate (MNXM819446; metacycM:CPD-22264), C20H27O4, charge -1, SMILES CC[C@@H](O)/C=C/C=C\C/C=C\C=C\C=C\[C@@H]1O[C@@H]1CCCC(=O)[O-]
- H2O (WATER; mnx:WATER), H2O, charge 0, SMILES [H]O[H]

The same reaction in each source database:
- MetaCyc: (5S,18R)-18-hydroxy-5-hydroperoxyicosapentaenoate => (7E,9E,11Z,14Z,18R,16E)-(5S,6S)-5,6-epoxyicosa-15-hydroxy-7,9,11,14,18-pentaenoate + H2O

Names: arachidonate 5-lipoxygenase
EC numbers: 1.13.11.34 (arachidonate 5-lipoxygenase)
Source identifiers: MetaCyc RXN-20582
MetaNetX MNXR164928
